Organism: Homo sapiens

Ligands in cell-cell communication lists:
CD200 (OX-2 membrane glycoprotein): listed by ConnectomeDB2025, LIANA consensus, NicheNet v1, NicheNet v2, connectomeDB2020; plasma membrane ligand; inferred from the human pair; predicted; PMID 15187158, 19283782, 23691022
IGSF10 (Immunoglobulin superfamily member 10): listed by Cellinker (via LIANA), LIANA consensus, NicheNet v2

Receptor: CD200R1L
Protein name: Cell surface glycoprotein CD200 receptor 2